Regulated entity: HSPD1
Type: protein
Organism: Homo sapiens
Identifier: P10809
Protein name: 60 kDa heat shock protein, mitochondrial

Curated causal relations that act on it:
- RUNX3 (Runt-related transcription factor 3) represses the expression of HSPD1 by transcriptional regulation (indirect).
  Evidence (PMID 17956589; Homo sapiens, MKN-1 cell): Comprehensive analysis using a cDNA microarray showed that RUNX3 upregulated 17 apoptosis-related genes (including FADD, TRAF6, caspase-2, ING1, ING4, Calpain 10, and DNase1) and downregulated 135 apoptosis-related genes (including FLIP, PEA15, TXN2, HSPD1, IKK, and TIAL1) in MKN-1 cells.